Type: protein
Organism: Homo sapiens

Curated causal relations that act on it:
CNOT9 (CCR4-NOT transcription complex subunit 9) up-regulates the activity of [this protein] by binding.
  Evidence (PMID 20878056; Homo sapiens, HEK-293 cell): Through interaction analysis of RQCD1 with full-length or partial proteins of GIGYF1 and [this protein], segments corresponding to 620-665th and 667-712th amino acids were identified as potential interacting regions on GIGYF1 and [this protein], respectively, with RQCD1. we found that RQCD1 was required for enhancement of the interaction of Grb10 with GIGYF1 and [this protein]

MAPK1 (Mitogen-activated protein kinase 1) acts, with unknown effect, on [this protein] by phosphorylation at Ser30 (SITSPPLsPALPKYK).
  Evidence (PMID 22028470; Mus musculus): We have optimized a chemical genetic system using analog-sensitive ERK2, a form of ERK2 engineered to use an analog of adenosine 5'-triphosphate (ATP), to tag and isolate ERK2 substrates in vitro. This approach identified 80 proteins phosphorylated by ERK2, 13 of which are known ERK2 substrates. With this improved methodology, we detected 98 sites directly phosphorylated by ERK2 on 80 proteins from NIH 3T3-L1 fibroblasts. Thirteen of these proteins are known substrates and the rest represent previously unknown kinase/substrate interactions. (table1)

Regulated entity: GIGYF2
Identifier: Q6Y7W6
Protein name: GRB10-interacting GYF protein 2